SMAD3-SMAD4-FOXO3-FOXG1 complex
Homo sapiens, CORUM

The results suggest that FoxG1 is a direct inhibitor of the FoxO-Smad transcriptional complex and a blocker of p21Cip1 induction by TGF-beta signals in neuroepithelial cells.

Functions: DNA binding; nucleus; regulation of DNA-templated transcription; transforming growth factor beta receptor signaling pathway; regulation of RNA biosynthetic process
Cell line: epithelium
Purification: anti tag coimmunoprecipitation
Reference: PMID 15084259

Subunits (4):
- FOXG1 (forkhead box G1): Forkhead box protein G1
- SMAD3 (SMAD family member 3): Mothers against decapentaplegic homolog 3
- SMAD4 (SMAD family member 4): Mothers against decapentaplegic homolog 4
- FOXO3 (forkhead box O3): Forkhead box protein O3
